# ManR regulon

Organism: Thermotoga neapolitana DSM 4359
Source: RegPrecise 3
Regulator type: Transcription factor
Regulation mode: repressor
Size: 3 genes in 1 operons
Method: comparative genomics reconstruction; positions are relative to the first gene's start codon

Regulated operons:
Operon manB-manC-manR
  Site: AAATAAGTACAGATTACTAATTA at -38 (score 6.9)
  manB (CTN_1345): Endo-1,4-beta-mannosidase
  manC (CTN_1346): Predicted mannobiose phosphorylase
  manR (CTN_1347): Mannose-responsive regulator of mannose and mannoside utilization, ROK family

Biological process: Mannan and beta-mannosides utilization
Effector: Mannose
Regulator family: ROK
Regulator locus tag: CTN_1347
Regulog: ManR - Thermotogales
